Lactate metabolism and lactylation generation
Lactylation in cancer biology: Unlocking new avenues for research and therapy. Xiaoyu Hou, et al. Cancer Commun (Lond). 2025 Nov;45(11). PMC12629867, F1

Mechanisms of lactate metabolism and lactylation generation. Glucose is transported into cells via GLUT and undergoes glycolysis, generating pyruvate. Pyruvate can either enter the TCA cycle for further energy production or be converted to lactate by LDHA, while lactate can also be converted back to pyruvate via LDHB. Lactate is transported into cells via MCT‐1 and exported via MCT‐4. Once inside the cell, lactate can be converted into lactyl‐CoA by ACSS2 and GTPSCS, which serves as a donor for enzymatic lysine lactylation catalyzed by “writers” (e.g., p300/CBP). Alternatively, lactate can be directly incorporated into proteins via AARS1/2 without conversion to lactyl‐CoA. Lactylation occurs on both histone and non‐histone proteins. Lactylation can be reversed by “erasers,” such as HDACs and SIRTs, or be recognized by “readers,” such as DPF2 and Brg1. Additionally, lactate can activate GPR81 signaling, which promotes PI3K/AKT pathway activation and suppresses apoptosis in cancer cells. Moreover, MGO, a by‐product of glycolysis, is converted to LGSH by GLO1, and further metabolized to D‐lactate by GLO2. LGSH can mediate non‐enzymatic lactylation by directly transferring its lactyl group to lysine residues, resulting in Kla formation without enzyme involvement. Abbreviations: AARS1/2, alanyl‐tRNA synthetase 1/2; ACSS2, acetyl‐CoA synthetase 2; AKT, protein kinase B; Brg1, brahma‐related gene 1; CBP, CREB‐binding protein; CD147, basigin; DPF2, double PHD fingers 2; GLO1, glyoxalase 1; GLO2, glyoxalase 2; GLUT, glucose transporter; GTPSCS, guanosine triphosphate‐specific succinyl‐CoA synthetase; HDACs, histone deacetylases; KAT2A (GCN5), lysine acetyltransferase 2A (also known as GCN5, general control non‐derepressible 5); KAT5 (TIP60), lysine acetyltransferase 5 (also known as TIP60, tat‐interacting protein 60 kDa); KAT7 (HBO1), lysine acetyltransferase 7 (also known as HBO1, histone acetyltransferase binding to ORC1); KAT8 (MOF), lysine acetyltransferase 8 (also known as MOF, males absent on the first) Kla, lysine lactylation; LDHA, lactate dehydrogenase A; LDHB, Lactate Dehydrogenase B; MCT‐1, monocarboxylate transporter 1; MCT‐4, monocarboxylate transporter 4; MGO, methylglyoxal; p300, E1A binding protein p300; PI3K, phosphoinositide 3‐kinase; SIRTs, sirtuins; TCA, tricarboxylic acid cycle; TME, tumor microenvironment

Possible Homo sapiens genes, matched automatically to the figure's text: GLO1, LDHB, LDHA, ACSS2, AARS1, AARS2, DPF2, KAT2A
